Reaction: PMF (MNXM01) [side 1] + D-mannose (MNXM1364107) [side 1] = PMF (MNXM01) [side 2] + D-mannose (MNXM1364107) [side 2]
Mass and charge balanced. Transport between compartments.
Compounds:
- PMF (MNXM01; mnx:PMF), H, charge 1, SMILES [H+]
- D-mannose (MNXM1364107; chebi:4208), C6H12O6, charge 0, SMILES OC[C@H]1OC(O)[C@@H](O)[C@@H](O)[C@@H]1O

The same reaction in each source database:
- BiGG: H+ [cytosol] + D-Mannose [cytosol] = H+ [extracellular] + D-Mannose [extracellular]
- Rhea: D-mannose(out) + H(+)(out) = D-mannose(in) + H(+)(in)
- ModelSEED: H+ [outside] + D-Mannose [outside] = H+ [inside] + D-Mannose [inside]
- VMH: h [extracellular] + D-Mannose [extracellular] => h [cytosol] + D-Mannose [cytosol]
- VMH: h [periplasm] + D-Mannose [periplasm] => h [cytosol] + D-Mannose [cytosol]

Names: D mannose transport in via proton symport; D-mannose transport in via proton symport; MANt2

Source identifiers: BiGG MANt2, Rhea 69560, ModelSEED rxn05611, VMH MANt2r, VMH MANt2rpp
MetaNetX MNXR188371
